Regulon: GlnR regulon
Organism: Streptococcus pyogenes M1 GAS
Source: RegPrecise 3
Regulator type: Transcription factor
Regulation mode: repressor
Size: 4 genes in 2 operons
Method: comparative genomics reconstruction; positions are relative to the first gene's start codon
Biological process: Nitrogen assimilation
Effector: Phosphorylated NtrB, signal histidine kinase
Regulator family: MerR
Regulator locus tag: SPy1878
Regulog: GlnR - Streptococcaceae

Regulated operons:
Operon glnR-glnA
  Site: ATGTTAGATAATATAACAT at -77 (score 6.2)
  glnR (SPy1878): Nitrogen metabolism transcriptional regulator GlnR, MerR family
  glnA (SPy1877): Glutamine synthetase type I (EC 6.3.1.2)
Operon glnP-glnQ
  Site: ATGTTATGTTTTATGACAT at -98 (score 5.9)
  glnP (SPy1315): Glutamine ABC transporter, permease and substrate-binding protein
  glnQ (SPy1316): Glutamine ABC transporter, ATP-binding protein
